EC 3.1.22.1: deoxyribonuclease II (BRENDA) (part 2 of 3)
Reaction: endonucleolytic cleavage to nucleoside 3'-phosphates and 3'-phosphooligonucleotide end-products

Protein in Mus musculus: studied in [Baker 1998, Georgatsos 1967, Krieser 2002, Krieser 2001, Evans 2003, Kawane 2001, Bergsmedh 2006, De Maria 2007, Torriglia 2008, Liu 2008, Crow 2010, Fischer 2011, Ohkouchi 2013]; Dnase2 (P56542), Dnase2b (Q9QY48) [MacLea 2003b]; post-weaning mice [Lopez-Oliva 2007a]; isoform DNase IIbeta [Nakahara 2007]; fed a diet containing 20% or 12% protein. Acid RNase and DNASE II activity increase according to the dietary protein content. In mice fed a 20% protein diet, growth hormone treatment decreases both activites [Lopez-Oliva 2007b]; Dnase2 (P56542) [Chan 2015]
Reaction and mechanism in Mus musculus: endonucleolytic cleavage to nucleoside 3'-phosphates and 3'-phosphooligonucleotide end-products (deoxyribonuclease IIbeta is a protein with considerably homology to DNase II) [Krieser 2001]
Natural substrates and products in Mus musculus: DNA + H2O -> oligonucleotides + ? (directed into the secretory pathway) [Baker 1998]; the enzyme is required for degrading DNA of dying cells and this function is necessary for the proper removal of apoptotic nuclei during fetal development [Krieser 2002]; DNA + H2O -> 3'-phosphooligonucleotides + 5'-hydroxyoligonucleotides (the enzyme in macrophages appears to be responsible for destroying the nuclear DNA expelled from erythroid precursor cells) [Kawane 2001]; DNA + H2O -> 3'-phosphooligonucleotides + 5'-hydroxyoligonucleotides (it is proposed that DNase II together with the Chk2, p53, and p21 pathway forms a genetic barrier blocking the replication of potentially harmful DNA introduced via apoptotic bodies, thereby preventing transformation and malignant development) [Bergsmedh 2006]
Substrates and products in Mus musculus: DNA + H2O -> oligonucleotides + ? (salmon sperm DNA) [Baker 1998]; supercoiled plasmid DNA + H2O -> relaxed plasmid DNA + ? (plasmid pBR322; product: primary reaction product, "nicking" mechanism) [Baker 1998]; DNA + H2O -> 3'-phosphooligonucleotides + 5'-hydroxyoligonucleotides [Georgatsos 1967, Kawane 2001, Liu 2008]
Activators (+) in Mus musculus: AM-2282 [Torriglia 2008]
Inhibitors (-) in Mus musculus: human growth hormone (treatment of post-weaning mice results in 63% inhibition in gastrocnemius muscle) [Lopez-Oliva 2007a]; growth hormone (in mice fed a 20% protein diet, growth hormone treatment decreases elevated activites of DNase II and RNase) [Lopez-Oliva 2007b]
Function in Mus musculus: physiological function (fundamental role in the degradation of DNA from both apoptotic cells, and nuclei extruded from red blood cells during erythropoiesis; mice lacking DNase II die late in embryogenesis) [Crow 2010]; physiological function (main DNase of the stratum corneum) [Fischer 2011]; physiological function (key role of DNase II in DNA sensing by the DNA sensor Toll-like receptor 9 (TLR9). DNase II is required for TLR9 activation by bacterial genomic DNA. TLR9 responds to DNA fragments generated by DNase II) [Chan 2015]
Localisation in Mus musculus: extracellular (20-30% secreted) [Baker 1998]; lysosome (co-localization with Lamp-1) [Nakahara 2007]; nucleus (often localized to degenerating nuclei) [Nakahara 2007]; cytosol (during early differentiation, localization to lysosome. Later, an increasing portion of enzyme is found in cytosol) [De Maria 2007]; lysosome (during early differentiation) [De Maria 2007]; lysosome (DNase IIbeta resides in the lysosomes of cortical fiber cells, close to the organelle-free zone) [Liu 2008]; lysosome (and heterophagolysosome of macrophages and mononuclear cells, two bands with strong immunoreactivity appear at molecular masses of 30 and 23 kDa) [Ohkouchi 2013]; microsome (45-kDa form of recombinant DNase II) [Ohkouchi 2013]; endolysosome [Chan 2015]
Source tissue in Mus musculus: cell culture [Baker 1998]; liver [Baker 1998, Krieser 2001, Liu 2008, Ohkouchi 2013]; breast adenocarcinoma cell [Georgatsos 1967]; embryo [Kawane 2001, Liu 2008]; liver (the enzyme gene is expressed in the fetal liver of the wild-type and DNase II+/- embryos, but not in the DNase II-/- liver) [Kawane 2001]; macrophage [Kawane 2001]; gastrocnemius muscle (isoform DNase II and acid RNase directly participate in muscle DNA and RNA degradation. Treatment with recombinant human growth hormone leads to 63% inhibition of DNase and 48% inhibition of RNase activity) [Lopez-Oliva 2007a]; fiber (cortical fiber cell) [Nakahara 2007]; lens (specific expression of isoform DNase IIbeta) [Nakahara 2007]; no expression of enzyme in epithelial cell [Nakahara 2007]; fiber (isoform DNase IIbeta accounts for about 50% of the acid nuclease activity in cortical fiber cell. Activity is strongest in early differentiation and associated with the lysosomal fraction. Later, an increasing portion of enzyme is found in cytosol) [De Maria 2007]; lens [De Maria 2007, Liu 2008]; L-1210 cell [Torriglia 2008]; adult [Liu 2008]; interdigit [Liu 2008]; kidney [Liu 2008]; cortical fiber cell [Liu 2008]; spleen [Liu 2008]; thymus [Liu 2008]; stratum corneum [Fischer 2011]; bone marrow [Ohkouchi 2013]; macrophage (CD68-positive macrophage) [Ohkouchi 2013]; mononuclear cell [Ohkouchi 2013]; spleen (immunoreactivity is granular and localized in the red pulp) [Ohkouchi 2013]
Post-translational modification in Mus musculus: proteolytic modification (protein is synthesized as a precursor with a signal sequence) [Nakahara 2007]; proteolytic modification (processing of DNase II in vivo is greatly altered in the liver of mice lacking cathepsin L. DNase II is extracellularly secreted from cells overexpressing DNase II and is detected as a pro-form, which is activated under acidic conditions. In transgenic COS1 cells, a band of 45 kDa colocalizeswith ER marker protein Bip and two bands with strong immunoreactivity appear at molecular masses of 30 and 23 kDa in lysosomes) [Ohkouchi 2013]
Variants in Mus musculus: DNase IIĀdeficient mouse embryos accumulate undigested DNA in macrophages, which are present in all tissues, such as the thymus, kidney, interdigit, spleen, and liver. The accumulation of undegraded DNA also stimulates production of interferon-beta, and eventually causes death of the knockout mice. Peripheral blood of DNase II-/- embryos contain massive nucleated erythrocytes and no live DNase II-/- mice are born because of severe respiratory disturbance. Deficiency of the DNase II in adult mice is not lethal [Liu 2008]
pH optimum in Mus musculus: 4.6 [Baker 1998]; 5 [Georgatsos 1967]
Cloning in Mus musculus: expression in human embryonic kidney 293 cells [Baker 1998]; the subsequent targeted disruption of the DNase II gene confirms the requirement of DNase II activity within phagocytic cells [Kawane 2001]
Purification in Mus musculus: partial [Georgatsos 1967]; partial purification using Con A Sepharose [Ohkouchi 2013]
Application in Mus musculus: medicine (is involved in apoptosis, LEI/LDNase II is activated mostly after metabolic stress) [Torriglia 2008]; medicine (DNase II in macrophage lysosomes is responsible for definitive erythropoiesis in mouse fetal liver) [Liu 2008]
Names used in Mus musculus: deoxyribonuclease IIalpha [Krieser 2002]; DNase IIalpha [Krieser 2002, MacLea 2003b]; DNase IIbeta [MacLea 2003b, Liu 2008]; acid DNase [Torriglia 2008]; L-DNase II [Torriglia 2008]; LEI-derived DNase II [Torriglia 2008]; leukocyte elastase inhibitor-derived DNase II [Torriglia 2008]; DNase II [Liu 2008, Crow 2010, Chan 2015]; DNase 2 [Fischer 2011]; DNase 2a [Fischer 2011]

Protein in Rattus sp.: studied in [Anai 1983, Eshima 1983, Dulaney 1972]
Substrates and products in Rattus sp.: DNA + H2O -> 3'-phosphooligonucleotides + 5'-hydroxyoligonucleotides (native DNA degraded 2.5 times faster than heat-denatured DNA; product: oligonucleotides with an average chain length of about seven) [Anai 1983]; DNA + H2O -> oligonucleotides + ? [Anai 1983]; supercoiled plasmid DNA + H2O -> linearized plasmid DNA + ? [Anai 1983]; DNA + H2O -> oligonucleotides + ? (E. coli DNA) [Eshima 1983]; DNA + H2O -> 3'-phosphooligonucleotides + 5'-hydroxyoligonucleotides (calf thymus DNA, micrococcus luteus DNA and poly[d(A-T)d(A-T)]; product: formation of dinucleotides to 8 nucleotide chain length) [Dulaney 1972]
Metals and ions in Rattus sp.: Ca2+ (more than 50% activation at 10 mM) [Anai 1983]; Co2+ (slight activation at 10 mM, inhibition at higher concentrations) [Anai 1983]; Mg2+ (slight activation at 10 mM, inhibition at higher concentrations) [Anai 1983]; Mn2+ (slight activation at 10 mM, inhibition at higher concentrations) [Anai 1983]
Activators (+) in Rattus sp.: EDTA (50% activation at 20 mM) [Anai 1983]
Inhibitors (-) in Rattus sp.: 2-mercaptoethanol (little effect on activity at 10 mM) [Anai 1983]; Co2+ (inhibition above 10 mM) [Anai 1983]; iodoacetate (43% inhibition at 1 mM, 93% inhibition at 5 mM) [Anai 1983]; Mg2+ (inhibition above 10 mM) [Anai 1983]; Mn2+ (inhibition above 10 mM) [Anai 1983]; N-ethylmaleimide (little effect on activity at 10 mM) [Anai 1983]; SO42- (slightly inhibitory) [Anai 1983]; tRNA (from E. coli, little effect on activity) [Anai 1983]; bovine serum albumin (90% inhibition at 0.015 mg/ml, addition of inhibitor changes pH-activity curve, optimal pH shifted to the alkaline side, DNA substrate compete with inhibitor and reverses inhibitor action) [Eshima 1983]; iodoacetate (85% inhibition at 5 mM) [Dulaney 1972]; Mn(CH3COO)2 (32% inhibition at 20 mM) [Dulaney 1972]; SO42- (68% inhibition at 20 mM) [Dulaney 1972]; Zn(CH3COO)2 (67% inbhibition at 20 mM) [Dulaney 1972]
Specific activity in Rattus sp.: 0.002 µmol/min/mg [Anai 1983]
Localisation in Rattus sp.: lysosome [Dulaney 1972]
Source tissue in Rattus sp.: intestinal mucosa [Anai 1983, Eshima 1983]; kidney [Eshima 1983]; spleen [Eshima 1983]; liver [Dulaney 1972]
Molecular weight in Rattus sp.: 36000 Da (sucrose density gradient centrifugation) [Anai 1983]; 36000 Da (gel filtration) [Dulaney 1972]
pH optimum in Rattus sp.: 4.2-4.7 [Anai 1983]; 4.2-4.9 [Eshima 1983]; 4.1 [Dulaney 1972]
Temperature optimum in Rattus sp.: 50-55 °C [Anai 1983]
Stability in Rattus sp.: addition of bovine serum albumin stabilizes enzyme activity at 37°C [Dulaney 1972]
Storage in Rattus sp.: 8°C, 0.4 M NaCl, 0.05 M acetate, pH 5.5, one third of activity after 1 year [Dulaney 1972]
Organic solvents in Rattus sp.: polyethyleneglycol (activity remaines unchanged when stored at -40°C for 12 months) [Anai 1983]
Purification in Rattus sp.: near homogeneity by chromatography steps and isoelectric focusing [Anai 1983]; partial [Eshima 1983]; to homogeneity by sucrose centrifugation steps and chromatography steps [Dulaney 1972]

Protein in Bos taurus: studied in [Keys 1980, Slor 1971, Nuske 1969, Swenson 1969, Krasnorutskii 2009]; DNASE2 (P56541) [MacLea 2003b]
Natural substrates and products in Bos taurus: nuclei + H2O -> oligonucleotides + ? (involved in DNA replication) [Slor 1971]
Substrates and products in Bos taurus: DNA + H2O -> 3'-phosphooligonucleotides + 5'-hydroxyoligonucleotides (product: fragments longer than 10 nucleotides) [Keys 1980]; DNA + H2O -> 3'-phosphooligonucleotides + 5'-hydroxyoligonucleotides (calf thymus DNA) [Slor 1971]; p-nitrophenyl phosphate + H2O -> p-nitrophenol + phosphate [Slor 1971]; DNA + H2O -> oligonucleotides + ? (calf thymus DNA) [Nuske 1969]; DNA + H2O -> oligonucleotides + ? [Swenson 1969]; supercoiled plasmid DNA + H2O -> relaxed plasmid DNA + ? (IgGs from rabbit immunized with DNase II effectively hydrolyze DNA) [Krasnorutskii 2009]
Metals and ions in Bos taurus: Mg2+ (in the presence of external 5 mM Mg2+ ions, the IgGs are 17 to 25fold more active than the same IgG preparations containing intrinsic metal ions before their dialysis) [Krasnorutskii 2009]
Inhibitors (-) in Bos taurus: Mg2+ (inhibition above 10 mM) [Keys 1980]; SO42- [Keys 1980]; EDTA (dialysis of IgGs from rabbits immunized with DNase II against a buffer containing EDTA or addition of EDTA to the reaction mixture leads to a complete disappearance of DNase activity) [Krasnorutskii 2009]; Mg2+ (addition of Mg2+ ions to the dialyzed preparations of IgGs leads to a reduction of the IgG DNase activity) [Krasnorutskii 2009]
KM in Bos taurus: 0.0000005 mM for supercoiled plasmid DNA (pH 2.6, 3.0% IgG relative content, 18.6% relative DNase activity) [Krasnorutskii 2009]; 0.0000008 mM for supercoiled plasmid DNA (3 M NaCl, 2.0% IgG relative content, 22.3% relative DNase activity) [Krasnorutskii 2009]; 0.0000135 mM for supercoiled plasmid DNA (0.51 M NaCl, 28.3% IgG relative content, 27.8% relative DNase activity) [Krasnorutskii 2009]; 0.0000158 mM for supercoiled plasmid DNA (non-fractioned elution, 100% IgG relative content, 100% relative DNase activity) [Krasnorutskii 2009]; 0.0000183 mM for supercoiled plasmid DNA (0.1 M NaCl, 11.1% IgG relative content, 25.7% relative DNase activity) [Krasnorutskii 2009]; 0.0000608 mM for supercoiled plasmid DNA (0.0 M NaCl, 55.6 IgG relative content, 5.5% relative DNase activity) [Krasnorutskii 2009]
kcat in Bos taurus: 0.000000183 s-1 for supercoiled plasmid DNA (pH 2.6, 3.0% IgG relative content, 18.6% relative DNase activity) [Krasnorutskii 2009]; 0.000000367 s-1 for supercoiled plasmid DNA (0.1 M NaCl, 11.1% IgG relative content, 25.7% relative DNase activity) [Krasnorutskii 2009]; 0.00000065 s-1 for supercoiled plasmid DNA (3 M NaCl, 2.0% IgG relative content, 22.3% relative DNase activity) [Krasnorutskii 2009]; 0.000000883 s-1 for supercoiled plasmid DNA (0.0 M NaCl, 55.6 IgG relative content, 5.5% relative DNase activity) [Krasnorutskii 2009]; 0.00000145 s-1 for supercoiled plasmid DNA (0.51 M NaCl, 28.3% IgG relative content, 27.8% relative DNase activity) [Krasnorutskii 2009]; 0.00000167 s-1 for supercoiled plasmid DNA (non-fractioned elution, 100% IgG relative content, 100% relative DNase activity) [Krasnorutskii 2009]
Specific activity in Bos taurus: 1 unit defined as absorbance of digestion products at 260 nm/min/mg [Keys 1980]; 7.2 U [Keys 1980]
Localisation in Bos taurus: nucleus [Slor 1971]
Source tissue in Bos taurus: intestinal mucosa [Keys 1980]; thymus [Slor 1971]; spleen [Nuske 1969, Swenson 1969]
Molecular weight in Bos taurus: 41000 Da (gel filtration) [Keys 1980]
pH optimum in Bos taurus: 4.8 [Keys 1980]
Stability in Bos taurus: enzyme aggregates at low temperatures [Swenson 1969]
Purification in Bos taurus: to homogeneity by chromatography techniques [Keys 1980]; near homogeneity by chromatography steps [Nuske 1969]; partial [Swenson 1969]
Application in Bos taurus: medicine (immunization of healthy rabbits with DNase II produces IgGs with intrinsic DNase and RNase activities. 10% of the total IgG DNase and RNase activities belong to anti-idiotypic antibodies to DNase II (ca. 0.1% of total pIgGs), while 90% of the activities do not interact with Sepharose bearing antibodies against DNase II and might be antibodies to nucleic acids bound to DNase II. Fraction of abzymes hydrolyzing both DNA and RNA can contain subfraction of antibodies against DNase II) [Krasnorutskii 2009]
Names used in Bos taurus: DNase II [MacLea 2003b, Krasnorutskii 2009]

Protein in Caenorhabditis elegans: studied in [Lyon 2000, Wu 2000]; crn-7 (P34387), crn-6 (P34508), nuc-1 (Q17778) (crn-7 (P34387): F09G8.2; crn-6 (P34508): K04H4.6; nuc-1 (Q17778): NUC-1) [MacLea 2003b]; NUC-1 [Evans 2003]; N2 Bristol strain [Lai 2009]; nuc-1 (Q17778) [Laine 2015]; crn-7 (P34387), nuc-1 (Q17778) [Yu 2015]
Reaction and mechanism in Caenorhabditis elegans: endonucleolytic cleavage to nucleoside 3'-phosphates and 3'-phosphooligonucleotide end-products (The pathway for DNA degradation involves three distinct steps. The second step is mediated by the NUC-1.) [Wu 2000]
Natural substrates and products in Caenorhabditis elegans: The enzyme is required for digesting DNA of apoptotic cell corpses and dietary DNA, it is not required for viability. [MacLea 2003b]; The enzyme plays a role in the degradation of exogenous DNA encountered by phagocytosis and is important for DNA fragmentation and degradation during cell death [Evans 2003]; DNA + H2O -> 3'-phosphooligonucleotide (using TdT-mediated dUTP-nicked-end labelling, TUNEL, is followed DNA fragmentation that occurs in vivo during programmed cell death, Nuc-1 functions in the elimination of TUNEL-reactive DNA ends to a TUNEL nonreactive state) [Wu 2000]
Substrates and products in Caenorhabditis elegans: DNA + H2O -> 3'-phosphooligonucleotide (degradation of the DNA of apoptotic cells) [Wu 2000]; DNA + H2O -> ? [Lai 2009]; DNA + H2O -> ? (method of ToLFP (topoisomerase ligation fluorescence probes) is used for directly visualizing DNA fragments generated by DNase II in Caenorhabditis elegans embryos. The ratio of non-autonomous and autonomous modes of DNase II is about 3-7. ToLFP method can be used to differentiate the locations of blastomeres where DNase II acts autonomously or non-autonomously in degrading apoptotic DNA) [Laine 2015]
Function in Caenorhabditis elegans: malfunction (loss of all three DNase II genes (nuc-1, crn-6 or crn-7) does not affect the activation or progression of cell death. Removal or disruption of NUC-1 secretion signal eliminates NUC-1's ability to mediate DNA degradation across its expression border) [Lai 2009]; physiological function (three DNase II genes: nuc-1 plays a major role, crn-6 plays an auxiliary role, and crn-7 plays a negligible role in resolving 3' OH DNA breaks generated in apoptotic cells. NUC-1 constitutes the major DNase II activity and CRN-6 provides the minor DNase II activity in the organism. Nuc-1, crn-6 and crn-7 affect apoptotic DNA degradation but do not affect the activation or the kinetics of apoptosis. The crn-6 gene but not crn-7 can partially substitute for nuc-1 in mediating apoptotic DNA degradation and both fail to replace nuc-1 in degrading bacterial DNA in intestine. Despite of their restricted and largely non-overlapping expression patterns, both CRN-6 and NUC-1 can mediate apoptotic DNA degradation in many cells, suggesting that they are likely secreted nucleases that are retaken up by other cells to exert DNA degradation functions. NUC-1, but not CRN-6 or CRN-7, mediates degradation of chromosome DNA in ventral cord apoptotic cells and bacterial DNA in intestine. Neither CRN-6 nor CRN-7 can substitute for NUC-1 in digesting bacterial DNA in intestine. Nuc-1 can still promote apoptotic DNA degradation in both embryos and larvae when its expression is restricted to intestine cells. NUC-1 expressed in the head can mediate apoptotic DNA degradation in the posterior ventral cord) [Lai 2009]; physiological function (NUC-1 is the major DNase II for degrading apoptotic DNA) [Laine 2015]; malfunction (loss of CRN-7 leads to up-regulation of antimicrobial genes) [Yu 2015]; malfunction (loss of NUC-1 leads to up-regulation of antimicrobial genes) [Yu 2015]; physiological function (the enzyme plays a role in degrading apoptotic DNA in distinct sites of the gonad, and acts as negative regulators of innate immunity) [Yu 2015]
Localisation in Caenorhabditis elegans: lysosome [Evans 2003]
Source tissue in Caenorhabditis elegans: body wall muscle (in Pnuc-1(4xNLS)::GFP transgenic larvae and adults, and in Pcrn-7(4xNLS)::GFP larvae) [Lai 2009]; head (in Pnuc-1(4xNLS)::GFP transgenic embryos, in the head region of comma and 1.5fold stage embryos and 3fold or 4fold stage embryos, and in Pnuc-1(4xNLS)::GFP transgenic larvae and adults) [Lai 2009]; head muscle (in Pcrn-7(4xNLS)::GFP larvae) [Lai 2009]; intestine (in posterior intestinal cells of Pnuc-1(4xNLS)::GFP transgenic larvae and adults. In anterior intestinal cells of 3fold or 4fold stage Pnuc-1(4xNLS)::GFP transgenic embryos and in Pnuc-1(4xNLS)::GFP transgenic larvae and adults. In intestinal cells of Pcrn-6(4xNLS)::GFP transgenic embryos, larvae or adults) [Lai 2009]; is present in intestinal precursor cells of Pcrn-6(4xNLS)::GFP transgenic embryos. Is absent from Pcrn-7(4xNLS)::GFP transgenic embryos. Except for a few anterior intestinal cells in 4fold stage embryos, the embryonic expression patterns of the three DNase II genes do not seem to overlap [Lai 2009]; embryo [Laine 2015]
Variants in Caenorhabditis elegans: Mutations in nuc-1 block the conversion of TUNEL-reactive DNA to a subsequent TUNEL-unreactive state. [Wu 2000]
Cloning in Caenorhabditis elegans: the C07B5.5 gene encodes the NUC-1 apoptotic nuclease [Lyon 2000]; gene nuc-1 [Wu 2000]; nuc-1, crn-7 or crn-6 coding sequence without a stop codon amplified and inserted into the pPD95.79 vector. Transcriptional reporter constructs containing the promoter of the DNase II gene fused to GFP with four tandem copies of the nuclear localization signal (NLS) injected into wild-type animals (embryos, larvae and adults) [Lai 2009]
Names used in Caenorhabditis elegans: NUC-1 apoptotic nuclease [Lyon 2000]; DNase II homolog [MacLea 2003b, Evans 2003]; Nuc-1 (DNase II homolog) [Wu 2000]; DNase II [Lai 2009, Laine 2015]; crn-7 [Yu 2015]; Nuc-1 [Yu 2015]

Protein in Gallus gallus: chicken [Torriglia 1995, Wood 1982, Maly 1971]; DNASE2 (Q2XP49) [Maclea 2006]; studied in [Torriglia 2008, Montero 2010]
Natural substrates and products in Gallus gallus: DNA + H2O -> oligonucleotides + ? (cleaves DNA in co-ordination with other nucleases to produce internucleosomal degradation) [Torriglia 1995]; nuclei + H2O -> oligonucleotides + ? [Torriglia 1995]; nuclei + H2O -> oligonucleotides + ? (the 6.5 kbp EcoRI fragment containing the beta-globin gene region shows a 6fold increased sensitivity to DNase II) [Wood 1982]
Substrates and products in Gallus gallus: DNA + H2O -> oligonucleotides + ? (calf thymus DNA) [Torriglia 1995]; DNA + H2O -> 3'-phosphooligonucleotides + 5'-hydroxyoligonucleotides (calf thymus DNA) [Maly 1971]
Expression in Gallus gallus: up-regulated (during interdigital tissue regression process) [Montero 2010]
Localisation in Gallus gallus: cytoplasm (in epithelial cells) [Torriglia 1995]; nucleus (in fiber cells) [Torriglia 1995]; particle-bound (mitochondrial-lysosomal fraction) [Maly 1971]; lysosome [Montero 2010]
Source tissue in Gallus gallus: epithelium (lens) [Torriglia 1995]; lens (fiber cells, epithelium) [Torriglia 1995]; lens fiber [Torriglia 1995]; erythrocyte (embryo) [Wood 1982]; leukemia cell [Maly 1971]; myeloblast [Maly 1971]; retina (is activated during development) [Torriglia 2008]; embryo (active in apoptotic cells) [Montero 2010]
Post-translational modification in Gallus gallus: glycoprotein [Maclea 2006]
Application in Gallus gallus: medicine (is involved in apoptosis, LEI/LDNase II is activated mostly after metabolic stress) [Torriglia 2008]
Names used in Gallus gallus: acid DNase [Torriglia 2008]; L-DNase II [Torriglia 2008, Montero 2010]; LEI-derived DNase II [Torriglia 2008]; leukocyte elastase inhibitor-derived DNase II [Torriglia 2008]; DNase IIb [Montero 2010]

Protein in Cricetulus griseus: chinese hamster [Barry 1993]; studied in [Torriglia 2008, Lepretre 2008]
Natural substrates and products in Cricetulus griseus: DNA + H2O -> oligonucleotides + ? (induces DNA digestion during apoptosis) [Barry 1993]; nuclei + H2O -> oligonucleotides + ? (convertes genomic DNA into fragments of less than 2 kbp) [Barry 1993]
Substrates and products in Cricetulus griseus: linearized plasmid DNA + H2O -> oligonucleotides + ? [Barry 1993]; supercoiled plasmid DNA + H2O -> relaxed plasmid DNA + ? (no sequence specificity; product: primary reaction product, "nicking" mechanism) [Barry 1993]
Metals and ions in Cricetulus griseus: is cation-independent [Torriglia 2008]
Inhibitors (-) in Cricetulus griseus: Alkylating agents [Barry 1993]; aurintricarboxylic acid [Barry 1993]
Localisation in Cricetulus griseus: nucleus [Barry 1993]; cytoplasm (LEI is concentrated around the nucleus. LEI/L-DNase II nuclear export is leptomycin B sensitive. The export is mediated by Crm1 receptor) [Lepretre 2008]
Source tissue in Cricetulus griseus: ovary [Barry 1993]; CHO cell [Torriglia 2008]
Molecular weight in Cricetulus griseus: 28000 Da (gel filtration, SDS-PAGE) [Barry 1993]
pH optimum in Cricetulus griseus: 5 [Barry 1993]
Stability in Cricetulus griseus: resistant to heat and to incubation with proteinase K [Barry 1993]
Purification in Cricetulus griseus: partial [Barry 1993]
Application in Cricetulus griseus: medicine (is involved in apoptosis, LEI/LDNase II is activated mostly after metabolic stress) [Torriglia 2008]
Names used in Cricetulus griseus: L-DNase II [Torriglia 2008]; LEI-derived DNase II [Torriglia 2008, Lepretre 2008]; leukocyte elastase inhibitor-derived DNase II [Torriglia 2008]; LEI/L-DNase II [Lepretre 2008]

References:
[Baker 1998] Baker, K.P.; Baron, W.F.; Henzel, W.J.; Spencer, S.A. Molecular cloning and characterization of human and murine DNase II (1998), Gene, 215, 281-289.
[Torriglia 1995] Torriglia, A.; Chaudun, E.; Chany-Fournier, F.; Jeanny, J.C.; Courtois, Y.; Counis, M.F. Involvement of DNase II in nuclear degeneration during lens cell differentiation (1995), J. Biol. Chem., 270, 28579-28585.
[Barry 1993] Barry, M.A.; Eastman, A. Identification of deoxyribonuclease II as an endonuclease involved in apoptosis (1993), Arch. Biochem. Biophys., 300, 440-450.
[Anai 1983] Anai, M.; Muta, A.; Umeno, M.; Sasaki, M. Purification and properties of an acid deoxyribonuclease from rat small intestinal mucosa (1983), J. Biochem., 94, 339-344.
[Eshima 1983] Eshima, N.; Muta, A.; Anai, M. Inhibitory effect of bovine serum albumin on acid deoxyribonuclease from rat small intestinal mucosa (1983), J. Biochem., 94, 345-352.
[Wood 1982] Wood, W.I.; Felsenfeld, G. Chromatin structure of the chicken beta-globin gene region (1982), J. Biol. Chem., 257, 7730-7736.
[Keys 1980] Keys, D.S.; Zbarsky, S.H. Isolation of deoxyribonuclease II from bovine intestinal mucosa (1980), Can. J. Biochem., 58, 749-753.
[Dulaney 1972] Dulaney, J.T.; Touster, O. Isolation of deoxyribonuclease II of rat liver lysosomes (1972), J. Biol. Chem., 247, 1424-1432.
[Slor 1971] Slor, H.; Lev, T. Acid deoxyribonuclease activity in purified calf thymus nuclei (1971), Biochem. J., 123, 993-995.
[Maly 1971] Maly, A. Deoxyribonuclease II from avian leukemic myeloblasts. II. Specificity of cleavage, electrophoresis of the enzyme and its subcellular localization (1971), Collect. Czech. Chem. Commun., 36, 2980-2985.
[Nuske 1969] Nuske, R.; Venner, H. Zur Reinigung von Deoxyribonuclease II (1969), Hoppe-Seyler's Z. Physiol. Chem., 350, 1472-1473.
[Swenson 1969] Swenson, M.K.; Hodes, M.E. The separation of the phosphodiesterase and deoxyribonuclease II activities of bovine spleen (1969), J. Biol. Chem., 244, 1803-1807.
[Georgatsos 1967] Georgatsos, J.G. Bond-cleaving specificity of a deoxyribonuclease II from mouse mammary tumors (1967), Biochim. Biophys. Acta, 142, 128-132.
[Krieser 2002] Krieser, R.J.; MacLea, K.S.; Longnecker, D.S.; Fields, J.L.; Fiering, S.; Eastman, A. Deoxyribonuclease IIalpha is required during the phagocytic phase of apoptosis and its loss causes perinatal lethality (2002), Cell Death Differ., 9, 956-962.
[Lyon 2000] Lyon, C.J.; Evans, C.J.; Bill, B.R.; Otsuka, A.J.; Aguilera, R.J. The C. elegans apoptotic nuclease NUC-1 is related in sequence and activity to mammalian DNase II (2000), Gene, 252, 147-154.
[Krieser 2001] Krieser, R.J.; MacLea, K.S.; Park, J.P.; Eastman, A. The cloning, genomic structure, localization, and expression of human deoxyribonuclease IIbeta (2001), Gene, 269, 205-216.
[MacLea 2003b] MacLea, K.S.; Krieser, R.J.; Eastman, A. A family history of deoxyribonuclease II: surprises from Trichinella spiralis and Burkholderia pseudomallei (2003), Gene, 305, 1-12.
[Evans 2003] Evans, C.J.; Aguilera, R.J. DNase II: genes, enzymes and function (2003), Gene, 322, 1-15.
[Wu 2000] Wu, Y.C.; Stanfield, G.M.; Horvitz, H.R. NUC-1, a caenorhabditis elegans DNase II homolog, functions in an intermediate step of DNA degradation during apoptosis (2000), Genes Dev., 14, 536-548.
[Kawane 2001] Kawane, K.; Fukuyama, H.; Kondoh, G.; Takeda, J.; Ohsawa, Y.; Uchiyama, Y.; Nagata, S. Requirement of DNase II for definitive erythropoiesis in the mouse fetal liver (2001), Science, 292, 1546-1549.
[Maclea 2006] Maclea, K.S.; Cheng, H.H. Cloning and expression of deoxyribonuclease II from chicken (2006), Gene, 373, 44-51.
[Bergsmedh 2006] Bergsmedh, A.; Ehnfors, J.; Kawane, K.; Motoyama, N.; Nagata, S.; Holmgren, L. DNase II and the Chk2 DNA damage pathway form a genetic barrier blocking replication of horizontally transferred DNA (2006), Mol. Cancer Res., 4, 187-195.
[Lopez-Oliva 2007a] Lopez-Oliva, M.E.; Agis-Torres, A.; Marquez, E.; Munoz-Martinez, E. Growth hormone modulates the degradative capacity of muscle nucleases but not of cathepsin D in post-weaning mice (2007), Comp. Biochem. Physiol. A, 148A, 159-167.
[Nakahara 2007] Nakahara, M.; Nagasaka, A.; Koike, M.; Uchida, K.; Kawane, K.; Uchiyama, Y.; Nagata, S. Degradation of nuclear DNA by DNase II-like acid DNase in cortical fiber cells of mouse eye lens (2007), FEBS J., 274, 3055-3064.
[Lopez-Oliva 2007b] Lopez-Oliva, M.E.; Agis-Torres, A.; Munoz-Martinez, E. The modulator effect of GH on skeletal muscle lysosomal enzymes is dietary protein dependent (2007), Growth Horm. IGF Res., 17, 137-148.
[De Maria 2007] De Maria, A.; Bassnett, S. DNase IIbeta distribution and activity in the mouse lens (2007), Invest. Ophthalmol. Vis. Sci., 48, 5638-5646.
[Torriglia 2008] Torriglia, A.; Lepretre, C.; Padron-Barthe, L.; Chahory, S.; Martin, E. Molecular mechanism of L-DNase II activation and function as a molecular switch in apoptosis (2008), Biochem. Pharmacol., 76, 1490-1502.
[Lepretre 2008] Lepretre, C.; Fleurier, Y.; Martin, E.; Torriglia, A. Nuclear export of LEI/L-DNase II by Crm1 is essential for cell survival (2008), Biochim. Biophys. Acta, 1783, 1068-1075.
[Liu 2008] Liu, M.F.; Wu, X.P.; Wang, X.L.; Yu, Y.L.; Wang, W.F.; Chen, Q.J.; Boireau, P.; Liu, M.Y. The functions of Deoxyribonuclease II in immunity and development (2008), DNA Cell Biol., 27, 223-228.
[Krasnorutskii 2009] Krasnorutskii, M.A.; Buneva, V.N.; Nevinsky, G.A. Immunization of rabbits with DNase II leads to formation of polyclonal antibodies with DNase and RNase activities (2009), Int. Immunol., 21, 349-360.
[Lai 2009] Lai, H.; Lo, S.; Kage-Nakadai, E.; Mitani, S.; Xue, D. The roles and acting mechanism of Caenorhabditis elegans DNase II genes in apoptotic DNA degradation and development (2009), PLoS ONE, 4, e7348.
[Montero 2010] Montero, J.A.; Lorda-Diez, C.I.; Certal, A.C.; Moreno, N.; Rodriguez-Leon, J.; Torriglia, A.; Hurle, J.M. Coordinated and sequential activation of neutral and acidic DNases during interdigital cell death in the embryonic limb (2010), Apoptosis, 15, 1197-1210.
[Crow 2010] Crow, Y.J. The story of DNase II: a stifled death-wish leads to self-harm (2010), Eur. J. Immunol., 40, 2376-2378.
[Fischer 2011] Fischer, H.; Scherz, J.; Szabo, S.; Mildner, M.; Benarafa, C.; Torriglia, A.; Tschachler, E.; Eckhart, L. DNase 2 is the main DNA-degrading enzyme of the stratum corneum (2011), PLoS ONE, 6, e17581.
[Ohkouchi 2013] Ohkouchi, S.; Shibata, M.; Sasaki, M.; Koike, M.; Safig, P.; Peters, C.; Nagata, S.; Uchiyama, Y. Biogenesis and proteolytic processing of lysosomal DNase II (2013), PLoS ONE, 8, e59148.
[Laine 2015] Laine, L.M.; Biddau, M.; Byron, O.; Mueller, S. Biochemical and structural characterization of the apicoplast dihydrolipoamide dehydrogenase of Plasmodium falciparum (2015), Biosci. Rep., 35, e00171.
[Yu 2015] Yu, H.; Lai, H.J.; Lin, T.W.; Chen, C.S.; Lo, S.J. Loss of DNase II function in the gonad is associated with a higher expression of antimicrobial genes in Caenorhabditis elegans (2015), Biochem. J., 470, 145-154 .
[Chan 2015] Chan, M.P.; Onji, M.; Fukui, R.; Kawane, K.; Shibata, T.; Saitoh, S.; Ohto, U.; Shimizu, T.; Barber, G.N.; Miyake, K. DNase II-dependent DNA digestion is required for DNA sensing by TLR9 (2015), Nat. Commun., 6, 5853 .